Candidate Homo sapiens genes, from OCR of the figure and alias matching: TNF, CD36, STAT3, SP1, JUN, FOS
Candidate Mus musculus genes, from OCR of the figure and alias matching: Tnf, Cd36, Stat3, Spl, Sp1, Jun, Fos

Caption: Peroxisome proliferator-activated receptor-γ and ligands: pathways and functions. PPARγ protein exhibits a structural organization consisting of three functional domains: an N-terminal domain, a DNA-binding domain (DBD) and a carboxy-terminal ligand binding domain (LBD). PPARγ forms heterodimers with a second member of the nuclear receptor family, the retinoic X receptor (RXR). Unliganded PPARγ suppresses transcription (pathway A) either by interfering with key transcription factors (pathway A1) or through recruitment of corepressors (CoRep) on a PPRE element (pathway A2). Ligand binding to PPARγ (pathway B) triggers conformational changes that lead to dissociation of corepressors (CoRep) and subsequent association of coactivators (CoAct). The complex is binding to PPREs and triggers transcription (pathway B). PPARs ligands can also exert their action through PPARγ-independent mechanisms also (pathway C). For instance in NSCLC cell lines activation of TNF-TRAIL induce apoptosis, while PGE2 degradation, trough 15-hydroxyprostagladin dehydrogenase induction, results in enhanced epithelial differentiation. In endothelial cells PPARγ ligands can markedly boost expression of CD36 which functions as the receptor of endogenous antiangiogenic molecule thrombospondin-1, thereby potentiating the apoptotic response. (PFAs: polyunsaturated fatty acids, TZDs: thiazolidinediones, PPRE: peroxisome proliferator response element, TNF: tumor necrosis factor, TRAIL: TNF-related apoptosis-inducing ligand, NSCLC: non-small cell lung carcinoma).
Paper: PPARγ: The Portrait of a Target Ally to Cancer Chemopreventive Agents. Ioannis Sainis, et al. PPAR Res. 2008;2008:436489. PMC2528242, F1
Pathway figure: Peroxisome proliferator-activated receptorG and ligands: pathways and functions
